Bordbar2011_TissueSpecific-Hepatocyte_MetabolicNetwork (BioModels MODEL1111070001): Valine, Leucine, and Isoleucine Degradation
Organism: Homo sapiens
21 reactions and 23 genes.

1. aminobutyraldehyde dehydrogenase, EC 1.2.1.-, 1.2.1.19, 1.2.1.3
   4-Aminobutanal + H2O + Nicotinamide adenine dinucleotide → 4-Aminobutanoate + 2 H+ + Nicotinamide adenine dinucleotide - reduced  (cytoplasm)
   Genes: NM_000696.2

2. acetyl-CoA C-acetyltransferase, mitochondrial
   2-Methyl-3-acetoacetyl-CoA + Coenzyme A ⇌ Acetyl-CoA + Propanoyl-CoA (C3:0CoA)  (mitochondrion)
   Genes: NM_000019.2

3. acetyl-CoA C-acetyltransferase, mitochondrial
   2 Acetyl-CoA ⇌ Acetoacetyl-CoA + Coenzyme A  (mitochondrion)
   Genes: NM_000019.2 or (NM_000182.3 and NM_000183.1)

4. Propionyl-CoA carboxylase, mitochondrial
   ATP + Bicarbonate + Propanoyl-CoA (C3:0CoA) ⇌ ADP + H+ + (S)-Methylmalonyl-CoA + Phosphate  (mitochondrion)
   Genes: NM_000282.2 and NM_000532.2

5. acetyl-CoA C-acetyltransferase, EC 2.3.1.9
   2 Acetyl-CoA ⇌ Acetoacetyl-CoA + Coenzyme A  (cytoplasm)
   Genes: NM_005891.1

6. 3-hydroxyisobutyrate dehydrogenase, mitochondrial, EC 1.1.1.31
   (S)-3-hydroxyisobutyrate + Nicotinamide adenine dinucleotide ⇌ H+ + (S)-Methylmalonate semialdehyde + Nicotinamide adenine dinucleotide - reduced  (mitochondrion)
   Genes: NM_152740.2

7. aldehyde dehydrogenase (NAD), mitochondrial
   H2O + (S)-Methylmalonate semialdehyde + Nicotinamide adenine dinucleotide → 2 H+ + Methylmalonate + Nicotinamide adenine dinucleotide - reduced  (mitochondrion)
   Genes: NM_000690.2 or NM_000692.3

8. Methylmalonate transport, mitochondrial
   Methylmalonate [mitochondrion] ⇌ Methylmalonate [cytoplasm]

9. (S)-methylmalonyl-CoA hydrolase
   Coenzyme A + H+ + Methylmalonate → H2O + (S)-Methylmalonyl-CoA  (mitochondrion)

10. (S)-Methylmalonate semialdehyde transport, mitochondrial
   (S)-Methylmalonate semialdehyde [mitochondrion] ⇌ (S)-Methylmalonate semialdehyde [cytoplasm]

11. aldehyde oxidase
   H2O + (S)-Methylmalonate semialdehyde + O2 → H+ + Hydrogen peroxide + Methylmalonate  (cytoplasm)
   Genes: NM_001159.3

12. isoleucine transaminase, EC 2.6.1.42
   2-Oxoglutarate + L-Isoleucine ⇌ (S)-3-Methyl-2-oxopentanoate + L-Glutamate  (cytoplasm)
   Genes: NM_005504.4

13. 3-Methyl-2-oxobutanoate dehydrogenase, mitochondrial
   4-Methyl-2-oxopentanoate + Coenzyme A + Nicotinamide adenine dinucleotide → CO2 + Isovaleryl-CoA + Nicotinamide adenine dinucleotide - reduced  (mitochondrion)
   Genes: ((NM_000709.2 and NM_183050.1) and NM_001918.1 and NM_000108.3) or ((NM_000056.2 and NM_000709.2) and NM_001918.1 and NM_000108.3)

14. acyl-CoA dehydrogenase, mitochondrial
   FAD + Isovaleryl-CoA ⇌ 3-Methylbut-2-enoyl-CoA + FADH2  (mitochondrion)
   Genes: NM_001609.2

15. methylcrotonoyl-CoA carboxylase, mitochondrial
   3-Methylbut-2-enoyl-CoA + ATP + Bicarbonate → 3-Methylglutaconyl-CoA + ADP + H+ + Phosphate  (mitochondrion)
   Genes: NM_020166.2 and NM_022132.3

16. methylglutaconyl-CoA hydratase
   3-Methylglutaconyl-CoA + H2O ⇌ Hydroxymethylglutaryl-CoA  (mitochondrion)
   Genes: NM_001698.1

17. 3-Methyl-2-oxobutanoate dehydrogenase, mitochondrial
   3-Methyl-2-oxobutanoate + Coenzyme A + Nicotinamide adenine dinucleotide → CO2 + Isobutyryl-CoA + Nicotinamide adenine dinucleotide - reduced  (mitochondrion)
   Genes: ((NM_000056.2 and NM_000709.2) and NM_001918.1 and NM_000108.3) or ((NM_000709.2 and NM_183050.1) and NM_001918.1 and NM_000108.3)

18. acyl-CoA dehydrogenase, mitochondrial
   FAD + Isobutyryl-CoA ⇌ 2-Methylprop-2-enoyl-CoA + FADH2  (mitochondrion)
   Genes: NM_001609.2

19. 3-Methyl-2-oxobutanoate dehydrogenase, mitochondrial
   (S)-3-Methyl-2-oxopentanoate + Coenzyme A + Nicotinamide adenine dinucleotide → 2-Methylbutanoyl-CoA + CO2 + Nicotinamide adenine dinucleotide - reduced  (mitochondrion)
   Genes: ((NM_000056.2 and NM_000709.2) and NM_001918.1 and NM_000108.3) or ((NM_000709.2 and NM_183050.1) and NM_001918.1 and NM_000108.3)

20. acyl-CoA dehydrogenase, mitochondrial
   2-Methylbutanoyl-CoA + FAD ⇌ trans-2-Methylbut-2-enoyl-CoA + FADH2  (mitochondrion)
   Genes: NM_001609.2

21. succinate-semialdehyde dehydrogenase, mitochondrial, EC 1.2.1.16, 1.2.1.24
   H2O + Nicotinamide adenine dinucleotide + Succinic semialdehyde → 2 H+ + Nicotinamide adenine dinucleotide - reduced + Succinate  (mitochondrion)
   Genes: NM_170740.1 or NM_001080.3

Genes: NM_000696.2, NM_000019.2, NM_005891.1, NM_000182.3, NM_000183.1, NM_001609.2, NM_000690.2, NM_000692.3, NM_001159.3, NM_152740.2, NM_005504.4, NM_020166.2, NM_022132.3, NM_001698.1, NM_000709.2, NM_183050.1, NM_001918.1, NM_000108.3, NM_000056.2, NM_000282.2, NM_000532.2, NM_170740.1, NM_001080.3